A KEGG ortholog group

## Reactions catalysed
- 1-Pyrroline-4-hydroxy-2-carboxylate + H2O <=> 2,5-Dioxopentanoate + Ammonia (R02280)

## Pathways
- D-Amino acid metabolism (map00470)
- Metabolic pathways (map01100)

## Modules
- Hydroxyproline degradation, trans-4-hydroxy-L-proline => 2-oxoglutarate (M00948)

## Functional classification
- Enzymes > 3. Hydrolases > 3.5  Acting on carbon-nitrogen bonds, other than peptide bonds > 3.5.4  In cyclic amidines > 3.5.4.22  this ortholog

This ortholog is 1-pyrroline-4-hydroxy-2-carboxylate deaminase.
KEGG ortholog K21062
Symbol: lhpC
EC: 3.5.4.22

## Genes in model organisms
- Pseudomonas aeruginosa PAO1: PA1254

## Cross-references
- COG: COG0329
- GO: 0047425

## References
- Watanabe S et al. Identification and characterization of D-hydroxyproline dehydrogenase and Delta1-pyrroline-4-hydroxy-2-carboxylate deaminase involved in novel L-hydroxyproline metabolism of bacteria: metabolic convergent evolution. J Biol Chem 287:32674-88 (2012) doi:10.1074/jbc.M112.374272
